MNXR144063: RXN-8012.c

Reaction: UDP (MNXM1102128) + H(+) (MNXM1) + Sulfurein (MNXM21923) = UDP-alpha-D-glucose (MNXM1364019) + sulfuretin (MNXM1372091)
Mass and charge balanced.
Compounds:
- UDP (MNXM1102128; chebi:58223), C9H11N2O12P2, charge -3, SMILES O=C1C=CN([C@@H]2O[C@H](COP(=O)([O-])OP(=O)([O-])[O-])[C@@H](O)[C@H]2O)C(=O)N1
- H(+) (MNXM1; mnx:PROTON), H, charge 1, SMILES [H+]
- Sulfurein (MNXM21923; chebi:191902), C21H20O10, charge 0, SMILES O=C1C2=CC=C(O[C@@H]3O[C@H](CO)[C@@H](O)[C@H](O)[C@H]3O)C=C2O/C1=C\C1=CC(O)=C(O)C=C1
- UDP-alpha-D-glucose (MNXM1364019; chebi:58885), C15H22N2O17P2, charge -2, SMILES O=C1C=CN([C@@H]2O[C@H](COP(=O)([O-])OP(=O)([O-])O[C@H]3O[C@H](CO)[C@@H](O)[C@H](O)[C@H]3O)[C@@H](O)[C@H]2O)C(=O)N1
- sulfuretin (MNXM1372091; chebi:9355), C15H10O5, charge 0, SMILES O=C1C2=C(C=C(O)C=C2)O/C1=C\C1=CC(O)=C(O)C=C1
EC numbers: 2.4.1; 2.4.1.-

The same reaction in each source database:
- MetaCyc RXN-8012: UDP-alpha-D-glucose + sulfuretin => H+ + sulfuretin 6-glucoside + UDP
- ModelSEED rxn24568 (RXN-8012.c): Sulfuretin + UDP-GLUCOSE = UDP + sulfuretin 6-glucoside
- ModelSEED rxn37346 (RXN-8012.c.metaexp.CPD-12575): UDP-glucose + Sulfuretin = UDP + sulfuretin 6-glucoside
